Possible Homo sapiens genes, matched automatically to the figure's text: JAK1, TYK2, CST3, IGFBP1, CST6, CTSL, SLC2A1, GRP, HSD11B1, PTGS2, IRF2, IRF1, TK2, STAT2, STAT1, IRF9, IFIH1, ISG15, RSAD2, SLC7A2, B2M

Caption: Schematic illustrating the current working hypothesis on IFNT signaling in endometrial epithelia and stroma of the ovine uterus. IFNT, produced in large amounts by the developing conceptus, binds to the Type I IFN receptor (IFNAR) present on cells of the ovine endometrium. In the cells of the endometrial luminal epithelium (LE) and superficial glands (sGE), IFNT induces IRF2 which prevents uterine LE and sGE from expressing classical ISGs such as STAT1, STAT2, and IRF9 (A). IRF2, a potent and stable repressor of transcription of genes in the nucleus, increases in abundance during early pregnancy only in uterine LE and sGE. The presence of IRF2 (interferon regulatory factor 2) inhibits binding of IRF1 to the promoter region of ISRE-containing target genes through direct competitive binding of IRF2 to ISRE and subsequent coactivator repulsion. IFNT can stimulate the transcription of a number of nonclassical IFNT-stimulated genes (ISG) as well as increase the activity of certain intracellular enzymes (prostaglandin synthase 2, PTGS2 and HSD11B1, hydroxysteroid 11-beta dehydrogenase). However, the noncanonical signaling pathways mediating these effects of IFNT in the LE/sGE are largely unknown. In cells of the stroma and middle to deep glands (B), IFNT-mediated association of the IFNAR subunits facilitates the cross-phosphorylation and activation of two Janus kinases, Tyk2 and JAK1, which in turn phosphorylate the receptor and creates a docking site for signal transducer and activator of transcription 2 (STAT2). STAT2 is then phosphorylated, thus creating a docking site for STAT1 that is then phosphorylated. STAT1 and STAT2 are then released from the receptor and can form two transcription factor complexes. Interferon-stimulated gene factor 3 (ISGF3), formed by association of the STAT1-2 heterodimer with IRF9 in the cytoplasm, translocates to the nucleus, and transactivates genes containing an ISRE, such as STAT1, STAT2, and IRF9. Gamma activation factor (GAF) is formed by binding of STAT1 homodimers, which translocates to the nucleus and transactivate genes containing a gamma activation sequence (GAS) element(s), such as IRF1. IRF1 can also bind and transactivate ISRE-containing genes. The simultaneous induction of STAT2 and IRF9 gene expression by IFNT appears to shift transcription factor formation from GAF towards predominantly ISGF3. Therefore, IFNT activation of the JAK-STAT signal transduction pathway allows for constant formation of ISGF3 and GAF transcription factor complexes and hyperactivation of ISG expression.
Paper: Mechanisms for the establishment and maintenance of pregnancy: synergies from scientific collaborations. Fuller W Bazer, et al. Biol Reprod. 2018 Jul;99(1):225-241. PMC6044348, F1
Pathway figure: Schematic illustrating the current working hypothesis on IFNT signaling in endometrial epithelia and stroma of the ovine uterus
